Pathway: glycogen biosynthesis
Organism: Shewanella sp. (strain MR-4)

Class: Glycan biosynthesis

Member: 1,4-alpha-glucan branching enzyme GlgB, gene glgB (Shewmr4_2758), UniProt Q0HGI8, EC 2.4.1.18
  Transfers a segment of a (1->4)-alpha-D-glucan chain to a primary hydroxy group in a similar glucan chain.
  Function: Catalyzes the formation of the alpha-1,6-glucosidic linkages in glycogen by scission of a 1,4-alpha-linked oligosaccharide from growing alpha-1,4-glucan chains and the subsequent attachment of the oligosaccharide to the alpha-1,6 position.
  Evidence for the pathway: by sequence model
Member: Glucose-1-phosphate adenylyltransferase, gene glgC (Shewmr4_2755), UniProt Q0HGJ1, EC 2.7.7.27
  alpha-D-glucose 1-phosphate + ATP + H(+) = ADP-alpha-D-glucose + diphosphate [RHEA:12120]
  Evidence for the pathway: by sequence model
